B series fagopyritols biosynthesis

Organisms with evidence: Fagopyrum esculentum, Glycine max
Source: MetaCyc

Reaction steps:
1. UDP-α-D-galactose + 1D-chiro-inositol => H+ + fagopyritol B1 + UDP (EC 2.4.1.-; RXN-8435)
   enzyme: fagopyritol B1 synthase [Fagopyrum esculentum], encoded by GolS-2 (Q7XZ07); activated by Mn2+
   enzyme: fagopyritol synthase [Fagopyrum esculentum], encoded by GolS-1 (Q7XZ05); activated by Mn2+
   enzyme: fagopyranosyl synthase, gene not recorded
   enzyme: fagopyranosyl synthase [Glycine max], encoded by GolS
2. fagopyritol B1 + a D-galactoside => fagopyritol B2 (RXN-8436)
   no enzyme is linked to this step in the database
3. fagopyritol B2 + a D-galactoside => fagopyritol B3 (RXN-8437)
   no enzyme is linked to this step in the database

Genes (3): GolS-2, GolS-1, GolS

Identifier: PWY-5379
Synonyms: fagopyritol B1 biosynthesis
Pathway class: Cyclitol Degradation; Sugar Derivative Biosynthesis
Linked pathways: 1D-chiro-inositol -> A series fagopyritols biosynthesis
Expected taxonomic range: Fabaceae; Caryophyllales
Expected taxonomic range: Fabaceae; Caryophyllales
